Target: CD5L
Organism: Homo sapiens
Identifier: O43866
Protein name: CD5 antigen-like

Regulation collected from pathway and interaction resources:
1. PPARG (Peroxisome proliferator-activated receptor gamma) represses transcription of CD5L [ExTRI, GEREDB, NTNU.Curated; PMID 16127159]
2. SREBF1 (Sterol regulatory element-binding protein 1) induces transcription of CD5L [ExTRI, NTNU.Curated; PMID 22493063]

Intercellular roles and location: ecm, extracellular, intracellular, ligand, secreted